2-(3-methoxyphenyl)-2-(ethylamino)cyclohexanone
Homo sapiens, Comparative Toxicogenomics Database, MeSH C569113

Interactions in context:
- 2-(3-methoxyphenyl)-2-(ethylamino)cyclohexanone inhibits the reaction [SLC6A2 protein results in increased import of Biogenic Monoamines analog] (PMID 28506818)
- 2-(3-methoxyphenyl)-2-(ethylamino)cyclohexanone inhibits the reaction [SLC6A2 protein results in increased import of Fluorescent Dyes] (PMID 28506818)
- 2-(3-methoxyphenyl)-2-(ethylamino)cyclohexanone inhibits the reaction [SLC6A3 protein results in increased import of Biogenic Monoamines analog] (PMID 28506818)
- 2-(3-methoxyphenyl)-2-(ethylamino)cyclohexanone inhibits the reaction [SLC6A3 protein results in increased import of Fluorescent Dyes] (PMID 28506818)
- 2-(3-methoxyphenyl)-2-(ethylamino)cyclohexanone inhibits the reaction [SLC6A3 protein results in increased uptake of Dopamine] (PMID 31009648)
- SLC6A3 protein polymorphism affects the susceptibility to 2-(3-methoxyphenyl)-2-(ethylamino)cyclohexanone (PMID 31009648)
- [SLC6A3 protein polymorphism affects the susceptibility to 2-(3-methoxyphenyl)-2-(ethylamino)cyclohexanone] which affects the uptake of Dopamine (PMID 31009648)
- 2-(3-methoxyphenyl)-2-(ethylamino)cyclohexanone inhibits the reaction [SLC6A4 protein results in increased import of Biogenic Monoamines analog] (PMID 28506818)
- 2-(3-methoxyphenyl)-2-(ethylamino)cyclohexanone inhibits the reaction [SLC6A4 protein results in increased import of Fluorescent Dyes] (PMID 28506818)
